4-mercaptobenzoate
Bos taurus, Comparative Toxicogenomics Database, MeSH C013594

4-mercaptobenzoate binds to protein:
- ALB (PMID 24560625)
